Pathway figure: Scheme of the strategy of the global transcriptional engineering for the coordinated synthesis of aromatic amino acid derivatives
Paper: Coordinated synthesis of aromatic amino acid derived pigments in yeast via global transcriptional engineering. Huimin Xue, et al. Microb Cell Fact. 2025;24(NA). PMC12312307, F1

Caption: Scheme of the strategy of the global transcriptional engineering for the coordinated synthesis of aromatic amino acid derivatives. (a) Schematic diagram of the process of global transcription engineering to regulate amino acid derivatives. (b) Simplified metabolic pathways for the betaxanthin and violacein screening strains. The heterologous pathways to betaxanthin and violacein illustrated are colored red and purple, respectively. (Abbreviations of the metabolites: G-6-P: glucose-6-phosphate; F-6-P: fructose-6-phosphate; G3P, glyceraldehyde 3-phosphate; PEP: phosphoenolpyruvate; Ru5P: ribulose 5-phosphate; R5P: ribose-5-phosphate; X5P, xylulose-5-phosphate; S7P: sedoheptulose 7-phosphate; E4P: erythrose-4-phosphate; DAHP: 3-deoxy-D-arabino-2-heptulosonic acid 7-phosphate; SHIK: Shikimic acid; CHA: chorismic acid; PPA: prephenate; HPP: p-hydroxyphenylpyruvate; ANA: anthranilic acid; CYP76AD*: the mutant CYP76AD; DOD: dopa-4,5-dioxygenase. Genes highlighted in red are overexpressed genes.)
